RHEA:69208: tubulin-glutamate ligase

Enzyme classification: EC 6.3.2.61, tubulin-glutamate ligase
Equation: (L-glutamyl)(n)-gamma-L-glutamyl-L-glutamyl-[tubulin] + L-glutamate + ATP = (L-glutamyl)(n+1)-gamma-L-glutamyl-L-glutamyl-[tubulin] + ADP + phosphate + H(+)
Participants:
- (L-glutamyl)(n)-gamma-L-glutamyl-L-glutamyl-[tubulin]: POLYMER:17634; formula C10H12N2O6(C5H6NO3)n, charge (-2)(-1)n; polymer of CHEBI:143623
- L-glutamate [L-glutamate(1−)]: CHEBI:29985; formula C5H8NO4, charge -1; SMILES [NH3+][C@@H](CCC(=O)[O-])C(=O)[O-]
- ATP [ATP(4−)]: CHEBI:30616; formula C10H12N5O13P3, charge -4; SMILES Nc1ncnc2c1ncn2[C@@H]1O[C@H](COP(=O)([O-])OP(=O)([O-])OP(=O)([O-])[O-])[C@@H](O)[C@H]1O
- (L-glutamyl)(n+1)-gamma-L-glutamyl-L-glutamyl-[tubulin]: POLYMER:17635; formula C10H12N2O6(C5H6NO3)n+1, charge (-2)(-1)n+1; polymer of CHEBI:143623
- ADP [ADP(3−)]: CHEBI:456216; formula C10H12N5O10P2, charge -3; SMILES Nc1ncnc2c1ncn2[C@@H]1O[C@H](COP(=O)([O-])OP(=O)([O-])[O-])[C@@H](O)[C@H]1O
- phosphate [hydrogenphosphate]: CHEBI:43474; formula HO4P, charge -2; SMILES O=P([O-])([O-])O
- H(+) [hydron]: CHEBI:15378; formula H, charge 1; SMILES [H+]
Status: approved, chemically balanced.
Gene Ontology function: GO:0106438 protein-glutamic acid ligase activity, elongating
Cross-references: MetaCyc RXN-20882
Specific form of: (L-glutamyl)(n)-gamma-L-glutamyl-L-glutamyl-[protein] + L-glutamate + ATP = (L-glutamyl)(n+1)-gamma-L-glutamyl-L-glutamyl-[protein] + ADP + phosphate + H(+) (RHEA:60148)
General form of 1 reaction(s):
- (L-glutamyl)(n)-gamma-L-glutamyl-L-glutamyl-[beta-tubulin] + L-glutamate + ATP = (L-glutamyl)(n+1)-gamma-L-glutamyl-L-glutamyl-[beta-tubulin] + ADP + phosphate + H(+) (RHEA:69212)

Literature: PMID:25957412, PMID:15890843, PMID:10564646, PMID:18586949, PMID:10508923, PMID:17499049, PMID:1720781, PMID:9622491
